Pathway: CTP biosynthesis via de novo pathway
Organism: Parasynechococcus marenigrum (strain WH8102)

Class: Pyrimidine metabolism

Sub-pathway: UDP from UMP (UMPK route)
Step 1 of 1: Uridylate kinase, gene pyrH (SYNW1752), UniProt Q7U5F5, EC 2.7.4.22
  UMP + ATP = UDP + ADP [RHEA:24400]
  Regulation: Allosterically activated by GTP. Inhibited by UTP.
  Location: Cytoplasm
  Evidence for the pathway: by sequence model

Sub-pathway: CTP from UDP
Step 2 of 2: CTP synthase, gene pyrG (SYNW2428), UniProt Q7U3K4, EC 6.3.4.2
  UTP + L-glutamine + ATP + H2O = CTP + L-glutamate + ADP + phosphate + 2 H(+) [RHEA:26426]
  L-glutamine + H2O = L-glutamate + NH4(+) [RHEA:15889]
  UTP + NH4(+) + ATP = CTP + ADP + phosphate + 2 H(+) [RHEA:16597]
  Regulation: Allosterically activated by GTP, when glutamine is the substrate; GTP has no effect on the reaction when ammonia is the substrate. The allosteric effector GTP functions by stabilizing the protein conformation that binds the tetrahedral intermediate(s) formed during glutamine hydrolysis. Inhibited by the product CTP, via allosteric rather than competitive inhibition.
  Function: Catalyzes the ATP-dependent amination of UTP to CTP with either L-glutamine or ammonia as the source of nitrogen. Regulates intracellular CTP levels through interactions with the four ribonucleotide triphosphates.
  Evidence for the pathway: by sequence model
